EC 3.1.4.39: alkylglycerophosphoethanolamine phosphodiesterase (BRENDA) (part 7 of 10)
Reaction: 1-alkyl-sn-glycero-3-phosphoethanolamine + H2O = 1-alkyl-sn-glycerol 3-phosphate + ethanolamine

Source tissue (continued):
- brain (developmental regulation of auzotaxin shown by mRNA expression in the brain, analyzed by quanitative RT-PCR, using recombined ATX-green fluorescent protein (GFP), immunocytochemistry visualized with 3,3'-diaminobenzidine as a chromogen, for double-labeling immunofluorescence several markers used); Rattus norvegicus [Savaskan 2007]
- brain (tissue distribution of the three isoforms alpha, beta, and gamma); Mus musculus [Giganti 2008]
- breast cancer cell; Homo sapiens, Mus musculus [Yuelling 2008, Liu 2009, Kawaguchi 2013]
- breast cancer cell (overexpression of the enzyme is frequently observed in cancer tissues, such as breast cancer and glioblastoma); Mus musculus [Kawaguchi 2013]
- central nervous system (cancer cell line); Homo sapiens [Ward 1988, Kishi 2006]
- central nervous system (high levels of expression are detected in peripheral tissues, lower expression levels are observed in the central nervous system. Autotaxin isoform alpha exhibits the lowest expression levels both in the central nervous system and peripheral tissues among the three isoforms. Tissue distribution of the three isoforms alpha, beta, and gamma); Homo sapiens [Giganti 2008]
- cerebellum; Oryctolagus cuniculus [Kawasaki 1987]
- cerebrospinal fluid; Homo sapiens [Tanaka 2004]
- cerebrospinal fluid (high phosphodiesterase Ialpha/autotoxin levels); Homo sapiens [Yuelling 2008]
- ciliary body (the enzyme is constitutively released from corneal tissues and/or ciliary body into the aqueous humor, with no injury-induced increase in release following freeze-wounding); Oryctolagus cuniculus [Tokumura 2012]
- ciliary epithelium; Oryctolagus cuniculus [Tokumura 2012]
- colon; Mus musculus, Homo sapiens [Hozumi 2013, Tsuboi 2015, Ohshima 2015]
- colonic cancer cell line; Homo sapiens [Ward 1988, Kishi 2006]
- cornea (corneal stromal cells and endothelial and epithelial cells, the enzyme is constitutively released from corneal tissues and/or ciliary body into the aqueous humor, with no injury-induced increase in release following freeze-wounding); Oryctolagus cuniculus [Tokumura 2012]
- corneal endothelium; Oryctolagus cuniculus [Tokumura 2012]
- corneal epithelium; Oryctolagus cuniculus [Tokumura 2012]
- egg white (fertilized eggs); Gallus gallus [Morishige 2013]
- egg white (lysoPLD secreted in several animal body fluids. Hen egg white originates mainly from the hen oviduct fluid, which contains various bioactive molecules acting on the oviduct, ova, and sperm); Gallus gallus [Morishige 2007]
- endometrial cell line; Homo sapiens [Mazzocca 2018]
- endothelium; Homo sapiens [Hozumi 2013]
- epithelial cell; Rattus norvegicus, Homo sapiens [Xie 2004, Zhao 2011]
- eye; Oryctolagus cuniculus [Tokumura 2012]
- forebrain (embryonic spinal cord); Rattus norvegicus [Koike 2006]
- gastric mucosa; Rattus norvegicus [Fernandez-Gallardo 1988, Xie 2004]
- glioblastoma cell; Homo sapiens, Mus musculus [Yuelling 2008, Kawaguchi 2013]
- glioblastoma multiforme cell; Homo sapiens [Ward 1988, Kishi 2006]
- HEK-293 cell (LysoPLD activity is determined in culture medium from control cells or cells expressing V5-autotaxin (ATX)); Homo sapiens [Morris 2007]
- hepatoma cell; Homo sapiens [Yuelling 2008]
- high endothelial venule; Mus musculus [Kanda 2008]
- HT-1080 cell Various concentrations of hATX S48 protein are exposed to HT-1080 cells and motile area is analyzed. hATX S48 protein also affects cell proliferation; Homo sapiens [Haga 2008]
- ileum; Mus musculus [Tsuboi 2015]
- intestine; Rattus norvegicus, Mus musculus, Homo sapiens [Wykle 1977, Furukawa 1995, Hozumi 2013, Ohshima 2015]
- keratocyte; Oryctolagus cuniculus [Tokumura 2012]
- kidney; Oryctolagus cuniculus, Rattus norvegicus [Kawasaki 1987, Wykle 1977, Xie 2004]
- kidney (highest expression level); Mus musculus, Homo sapiens [Rahman 2016]
- liver; Oryctolagus cuniculus, Rattus norvegicus [Kawasaki 1987, Wykle 1980, Wykle 1977, Xie 2004, Jansen 2009a]
- liver sinusoidal endothelial cell; Rattus norvegicus [Jansen 2009a]
- lung; Rattus norvegicus, Homo sapiens [Wykle 1974, Zhao 2011]
- lung cancer cell line; Homo sapiens [Ward 1988, Kishi 2006]
- lymph node; Mus musculus [Kanda 2008]
- MDA-MB-231-B02 cell; Homo sapiens [David 2010]
- MDA-MB-435 cell; Homo sapiens [Hoeglund 2010b]
- melanoma cell; Homo sapiens [Yuelling 2008]
- melanoma cell (secrets the mature ATX); Homo sapiens [Inoue 2011]
- mucosa; Mus musculus, Homo sapiens [Hozumi 2013]
- neuroblastoma cell; Homo sapiens [Yuelling 2008]
- neutrophil; Homo sapiens [Wakelam 2008]
- non-small cell lung cancer cell; Homo sapiens [Yuelling 2008]
- ovary cancer cell line; Homo sapiens [Ward 1988, Kishi 2006]
- placenta; Homo sapiens [Iwasawa 2009]
- plasma; Rattus norvegicus, Homo sapiens, Oryctolagus cuniculus, Mus musculus [Tokumura 1986, Tokumura 1999, Xie 2004, Inoue 2011, Kawaguchi 2013, Perrakis 2014]
- prostate cancer cell line; Homo sapiens [Ward 1988, Kishi 2006, Yuelling 2008]
- renal cell carcinoma cell; Homo sapiens [Yuelling 2008]
- retina; Mus musculus, Oryctolagus cuniculus [Im 2010, Tokumura 2012]
- seminal plasma; Homo sapiens [Tanaka 2004]
- serum; Homo sapiens [Tanaka 2004]
- serum (serum lysoPLD/ATX activity might be substantially altered when the urinary protein excretion is enhanced. Correlation between the lysoPLD/ATX activity and albumin concentration in the serum. Analysis of the serum lysophospholipase D/autotoxin (lysoPLD/ATX) activity and albumin in patients with nephrotic syndrome); Homo sapiens [Nakamura 2008]
- skin fibroblast; Mus musculus [Hama 2004]
- spermatid; Homo sapiens [Tanaka 2004]
- spinal cord; Mus musculus [Ma 2010]
- spleen; Oryctolagus cuniculus [Kawasaki 1987]
- stomach; Mus musculus [Tsuboi 2015]
- stomach (cancer cell line); Homo sapiens [Ward 1988, Kishi 2006]
- subventricular zone (during embryonic development. In vivo expression of autotaxin in the brain during development and following neurotrauma); Mus musculus, Rattus norvegicus [Savaskan 2007]
- testis; Rattus norvegicus, Mus musculus [Wykle 1977, Xie 2004, Tsuboi 2015]
- THP-1 cell; Homo sapiens [Li 2009]
- thyroid cancer cell; Homo sapiens [Yuelling 2008]
- thyroid cancer cell line; Homo sapiens [Kehlen 2004]
- trophoblast; Homo sapiens [Iwasawa 2009]
- urine (Detection of lysophospholipase D/autotoxin (lysoPLD/ATX) antigen in the urine samples of patients with nephrotic syndrome, both with active and inactive disease states. LysoPLD/ATX antigen detection in the urine and its concentrations seem to be correlated with the total urinary protein concentrations); Homo sapiens [Nakamura 2008]
- vascular system; Homo sapiens [Hozumi 2013]
- venom; Hemiscorpius lepturus [Borchani 2013]
- yolk sac (from E7.5 to E9.5, Enpp2 mRNA is abundantly expressed in the visceral endoderm cells); Mus musculus [Koike 2009]

Post-translational modification:
- glycoprotein; Mus musculus, Homo sapiens, Rattus norvegicus [Pradere 2007, Giganti 2008, Haga 2008, Nakasaki 2008, van Meeteren 2008, Federico 2008, Pamuklar 2009, Tokumura 2009, Kanda 2008, Seifert 2008, Hausmann 2010, Hausmann 2011]
- glycoprotein (ATX is synthesized as pre-pro-enzyme and secreted upon removal of the N-terminal signal peptide and further trimming by a furine-type protease); Homo sapiens [Yuelling 2008]
- glycoprotein (N-glycosylation of NPP2 is essential for the expression of its catalytic activity. Lysophospholipase-D activity and the nucleotide phosphodiesterase activity of rat are abolished by deglycosylation. Examination of the structure of the essential glycan side chain of Asn524. Catalytic activity of NPP2 is critically dependent on the presence of a Man8/9GlcNAc2 moiety on Asn-524, a site that is phylogenetically conserved, not only in NPP2 but also in six of seven NPP isozymes. Suggestion that this glycan chain has a structural function and is involved in the interaction between the catalytic and nuclease-like domains of NPP2); Rattus norvegicus [Jansen 2007]
- proteolytic modification (ATX is synthesized as a preproenzyme and proteolytically processed, the mature protein is secreted); Homo sapiens [Inoue 2011]
- proteolytic modification (cleaved at two N-terminal sites that match the consensus sequences for a signal sequence and furin); Rattus norvegicus [Koike 2006]
- proteolytic modification (proteolytically processed protein is secreted, secreted and cell-associated NPP2 are differently glycosylated); Rattus norvegicus [Jansen 2005]

Variants:
- NPP2-(1-594) lacking the nuclease-like domain does not exhibit any lysophospholipase-D or nucleotide phosphodiesterase activities; Rattus norvegicus [Jansen 2009b]
- autotaxin gamma, share 100% identity with the splice variant NPP2gamma, except for the 25-amino acid insertion located between Glu593 and Glu594; Homo sapiens [Giganti 2008]
- deletions of the amino acids N53 and N410 lead to a reduction of the molecular weight of ATX; Mus musculus [Pradere 2007]
- experiment with ATX-deficient mice. ATX deficiency is lethal at the embryonic stage; Mus musculus [van Meeteren 2006]
- five potential N-glycosylation sites of NPP2, Asn-53, Asn-398, Asn-410, Asn-524, and Asn-806. Mutagenesis and deglycosylation experiments reveal that only the glycosylation of Asn-524 is essential for the expression of the catalytic and motility-stimulating activities of NPP2; Rattus norvegicus [Jansen 2007]
- generation of adipocyte-specific knockout FATX-KO mice; Mus musculus [Rancoule 2014]
- A218V (site-directed mutagenesis, a hydrophobic binding pocket mutant, the mutant shows reduced lysoPLD activity levels compared to the wild-type); Rattus norvegicus [Hausmann 2011]
- A305E (site-directed mutagenesis, a hydrophobic binding pocket mutant, the mutant shows reduced lysoPLD activity levels compared to the wild-type); Rattus norvegicus [Hausmann 2011]
- C194A (the mutant shows a specific activity similar to the wild type enzyme); Rattus norvegicus [Jansen 2009b]
- C366A (the mutant shows a specific activity similar to the wild type enzyme); Rattus norvegicus [Jansen 2009b]
- C413A (weakly active); Rattus norvegicus [Jansen 2009b]
- C468A (the mutant shows a specific activity similar to the wild type enzyme); Rattus norvegicus [Jansen 2009b]
- C513A (the mutant shows a specific activity similar to the wild type enzyme); Rattus norvegicus [Jansen 2009b]
- C651A (the mutant shows a specific activity similar to the wild type enzyme); Rattus norvegicus [Jansen 2009b]
- C666A (the mutant shows a specific activity similar to the wild type enzyme); Rattus norvegicus [Jansen 2009b]
- C774A (the mutant shows a specific activity similar to the wild type enzyme); Rattus norvegicus [Jansen 2009b]
- C784A (the mutant shows a specific activity similar to the wild type enzyme); Rattus norvegicus [Jansen 2009b]
- C805A (weakly active); Rattus norvegicus [Jansen 2009b]
- DELTA202-363 (COS cells transfected with mutated ATX express catalytically inactive phosphodiesterase and lysophospholipase D. Lethality of the ATX-/-embryos. ATX-dependent LPA production is due to the catalytic activity of the enzyme); Mus musculus [Ferry 2007]
- DELTA323-375 (murine autotaxin beta isoform, 863 amino acids total); Mus musculus [Giganti 2008]
- DELTA323-375 (murine autotaxin gamma isoform, 889 amino acids total); Mus musculus [Giganti 2008]
- DELTA592-617 (ATXalpha isoform, 915 amino acids total); Mus musculus [Giganti 2008]
- DELTAA30-G41 (deletion mutants are generated from plasmid pcDNA-mATX, encompasses furin site); Mus musculus [Pradere 2007]
- DELTAA30-I33 (deletion mutants are generated from plasmid pcDNA-mATX, between signal peptidase and furin site); Mus musculus [Pradere 2007]
- DELTAA36-E40 (deletion mutants are generated from plasmid pcDNA-mATX); Mus musculus [Pradere 2007]
- DELTAC25 (deletion mutants are generated from plasmid pcDNA-mATX, amino acid -3 referring to the potential signal peptidase cleavage site); Mus musculus [Pradere 2007]
- DELTAE40-P43 (deletion mutants are generated from plasmid pcDNA-mATX); Mus musculus [Pradere 2007]
- DELTAG27 (deletion mutants are generated from plasmid pcDNA-mATX, amino acid -1 referring to the potential signal peptidase cleavage site); Mus musculus [Pradere 2007]
- DELTAG27-A30 (deletion mutants are generated from plasmid pcDNA-mATX, contain potential signal peptidase clevage site); Mus musculus [Pradere 2007]
- DELTAG27-R35 (deletion mutants are generated from plasmid pcDNA-mATX, encompasses both furin and signal peptidase cleavage sites); Mus musculus [Pradere 2007]
- DELTAL46-S49 (deletion mutants are generated from plasmid pcDNA-mATX); Mus musculus [Pradere 2007]
- DELTAN23 (deletion mutants are generated from plasmid pcDNA-mATX, amino acid -5 referring to the potential signal peptidase cleavage site); Mus musculus [Pradere 2007]
- DELTAN23-G27 (deletion mutants are generated from plasmid pcDNA-mATX, encompasses -1 and -3 amino acids referring to the potential signal peptidase clevage site); Mus musculus [Pradere 2007]
- DELTAN410 (deletion mutants are generated from plasmid pcDNA-mATX, contains a N-glycosylation site, point deletion of the amino-acid N410 inhibits lysophospholipase D activity of ATX, does not modify the ATX secretion and strongly inhibits ATX activity); Mus musculus [Pradere 2007]
- DELTAN53 (deletion mutants are generated from plasmid pcDNA-mATX, contains a N-glycosylation site, does not modify the ATX secretion and slightly reduces (25%) ATX activity); Mus musculus [Pradere 2007]
- DELTAN53/DELTAN410 (deletion mutants are generated from plasmid pcDNA-mATX, two N-glycosylation sites, double point deletion of the amino-acids N53 and N410 inhibits secretion of ATX, without altering the ATX amount in cell homogenate); Mus musculus [Pradere 2007]
- DELTAP43-L46 (deletion mutants are generated from plasmid pcDNA-mATX); Mus musculus [Pradere 2007]
- DELTAR32-R35 (deletion mutants are generated from plasmid pcDNA-mATX, furine site); Mus musculus [Pradere 2007]
- DELTAS49-N53 (deletion mutants are generated from plasmid pcDNA-mATX, contains N-glycosylation site); Mus musculus [Pradere 2007]
- DELTAV12-G27 (deletion mutants are generated from plasmid pcDNA-mATX, hydrophobic domain of signal peptide and signal peptide cleavage site, ATX secretion is suppressed); Mus musculus [Pradere 2007]
- DELTAV12-V22 (deletion mutants are generated from plasmid pcDNA-mATX, hydrophobic domain of signal peptide, ATX secretion is suppressed); Mus musculus [Pradere 2007]
- F211A (site-directed mutagenesis, a hydrophobic binding pocket mutant, the mutant shows reduced lysoPLD activity levels compared to the wild-type); Rattus norvegicus [Hausmann 2011]
- F249A the mutant shows decreased lysoPLD activity and differences in the fatty acid preferences compared to the wild-type enzyme; Mus musculus [Nishimasu 2011]
- F274A the mutant shows decreased lysoPLD activity and differences in the fatty acid preferences compared to the wild-type enzyme; Mus musculus [Nishimasu 2011]
- F274E (site-directed mutagenesis, a hydrophobic binding pocket mutant, the mutant shows reduced lysoPLD activity levels compared to the wild-type); Rattus norvegicus [Hausmann 2011]
- F275Q (site-directed mutagenesis, a hydrophobic binding pocket mutant, the mutant shows reduced lysoPLD activity levels compared to the wild-type); Rattus norvegicus [Hausmann 2011]
- H226Q (the mutation impairs substrate hydrolysis, with hydrolysis of artificial substrates being disproportionately lower than that of lysophosphatidylcholine); Homo sapiens [Koh 2009]
- H420Q (the mutation does not inhibit the wild type migration response or hydrolytic activity); Homo sapiens [Koh 2009]
- H434Q (the mutation impairs substrate hydrolysis, with hydrolysis of artificial substrates being disproportionately lower than that of lysophosphatidylcholine); Homo sapiens [Koh 2009]
- L213A the mutant shows decreased lysoPLD activity and differences in the fatty acid preferences compared to the wild-type enzyme; Mus musculus [Nishimasu 2011]
- L214H (site-directed mutagenesis, a hydrophobic binding pocket mutant, the mutant shows reduced lysoPLD activity levels compared to the wild-type); Rattus norvegicus [Hausmann 2011]
- L243A the mutant shows decreased lysoPLD activity and differences in the fatty acid preferences compared to the wild-type enzyme; Mus musculus [Nishimasu 2011]
- M512A the mutant shows decreased lysoPLD activity and differences in the fatty acid preferences compared to the wild-type enzyme; Mus musculus [Nishimasu 2011]
- N230A almost inactive mutant; Mus musculus [Nishimasu 2011]
- N398A (NPP2 site-directed mutagenesis); Rattus norvegicus [Jansen 2007]
- N398A/N410A/N524A/N806A (NPP2 mutant); Rattus norvegicus [Jansen 2007]
- N410A (increased mobility during SDS-PAGE is only noted following the mutation of sites N53A, N410A, and N524A, indicating that these are the only true glycosylation sites. Mutation of each of the corresponding asparagines into an alanine and examination of the effects of these mutations on the mobility of NPP2 during SDS-PAGE and on its enzymatic activities. Efficient chemoattractant for NIH-3T3 cells); Rattus norvegicus [Jansen 2007]
- N524A (mutation of N524A causes an accumulation of NPP2 in the cells, suggesting that the glycosylation of Asn-524 also contributes to the maturation and/or trafficking of NPP2. Only the mutation of N524A abolishes the nucleotide and lysophospholipid phosphodiesterase activities of NPP2, showing that the glycosylation of Asn-524 is required for the expression of catalytic activity. Increased mobility during SDS-PAGE is only noted following the mutation of sites N53A, N410A, and N524A, indicating that these are the only true glycosylation sites. Mutation of each of the corresponding asparagines into an alanine and examinations of the effects of these mutations on the mobility of NPP2 during SDS-PAGE and on its enzymatic activities. Does not measurably stimulate cell motility); Rattus norvegicus [Jansen 2007]
- N53A (increased mobility during SDS-PAGE is only noted following the mutation of sites N53A, N410A, and N524A, indicating that these are the only true glycosylation sites. Mutation of each of the corresponding asparagines into an alanine and examination of the effects of these mutations on the mobility of NPP2 during SDS-PAGE and on its enzymatic activities. Efficient chemoattractant for NIH-3T3 cells); Rattus norvegicus [Jansen 2007]
- N53A/N398A/N410A/N524A (NPP2 mutant); Rattus norvegicus [Jansen 2007]
- N53A/N398A/N410A/N524A/N806A (NPP2 with sites 15 mutated, does not measurably stimulate cell motility); Rattus norvegicus [Jansen 2007]
- N53A/N398A/N410A/N806A (NPP2 with sites 1, 2, 3 and 5 mutated,only glycosylated on Asn-524); Rattus norvegicus [Jansen 2007]
- N53A/N398A/N524A/N806A (NPP2 mutant); Rattus norvegicus [Jansen 2007]
- N53A/N410A/N524A/N806A (NPP2 mutant); Rattus norvegicus [Jansen 2007]
- N806A (NPP2, site-directed mutagenesis not appendant on catalytic domain); Rattus norvegicus [Jansen 2007]
- rhATX S48 site-directed mutagenesis, recombinant human ATX, creation of a full-length recombinant molecule by using prokaryotic cells. Shows lysoPLD enzymatic activity. hATX S48 Ser-48-C terminal of human ATX-T (L46720) cDNA is amplified. hATX S48 protein shows both lysoPLD and PDE activity; Homo sapiens [Haga 2008]
- S170E (site-directed mutagenesis, a hydrophobic binding pocket mutant, the mutant shows reduced lysoPLD activity levels compared to the wild-type); Rattus norvegicus [Hausmann 2011]
- T209A (catalytically inactive); Mus musculus [Endo 2009]
- T210A (catalytically inactive); Mus musculus [Im 2010]
- T210A (inactive enzyme, generation of a mouse line displaying an inactivated ATX gene product. Lethality of the ATX-/-embryos. ATX-dependent LPA production is due to the catalytic activity of the enzyme. Clone identified, by both PCR and Southern blot as targeted at the Atx locus); Mus musculus [Ferry 2007]
- T210A (inactive mutant); Streptomyces chromofuscus, Homo sapiens [van Meeteren 2005, Saunders 2011]
- W254A the mutant shows decreased lysoPLD activity and differences in the fatty acid preferences compared to the wild-type enzyme; Mus musculus [Nishimasu 2011]
- Y306A the mutant shows decreased lysoPLD activity and differences in the fatty acid preferences compared to the wild-type enzyme; Mus musculus [Nishimasu 2011]
- Y307Q (site-directed mutagenesis, a hydrophobic binding pocket mutant, the mutant shows reduced lysoPLD activity levels compared to the wild-type); Rattus norvegicus [Hausmann 2011]

References:
[Ward 1988] Ward, W.H.J.; Fersht, A.R. Asymmetry of tyrosyl-tRNA synthetase in solution (1988), Biochemistry, 27, 1041-1049.
[Fernandez-Gallardo 1988] Fernandez-Gallardo, S.; Gijon, M.A.; Gracia, M.D.C.; Cano, E.; Sanchez Crespo, M. Biosynthesis of platelet-activating factor in glandular gastric mucosa. Evidence for the involvement of the de novo pathway and modulation by fatty acids (1988), Biochem. J., 254, 707-714.
[Kawasaki 1987] Kawasaki, T.; Snyder, F. The metabolism of lyso-platelet-activating factor (1-O-alkyl-2-lyso-sn-glycero-3-phosphocholine) by a calcium-dependent lysophospholipase D in rabbit kidney medulla (1987), Biochim. Biophys. Acta, 920, 85-93.
[Tokumura 1986] Tokumura, A.; Harada, K.; Fukazawa, K.; Tsukatani, H. Involvement of lysophospholipase D in the production of lysophosphatidic acid in rat plasma (1986), Biochim. Biophys. Acta, 875, 31-38.
[Wykle 1980] Wykle, R.L.; Kraemer, W.F.; Schremmer, J.M. Specificity of lysophospholipase D (1980), Biochim. Biophys. Acta, 619, 58-67.
[Wykle 1977] Wykle, R.L.; Kraemer, W.F.; Schremmer, J.M. Studies of lysophospholipase D of rat liver and other tissues (1977), Arch. Biochem. Biophys., 184, 149-155.
[Wykle 1974] Wykle, R.L.; Schremmer, J.M. A lysophospholipase D pathway in the metabolism of ether-linked lipids in brain microsomes (1974), J. Biol. Chem., 249, 1742-1746.
[Tokumura 1999] Tokumura, A.; Nishioka, Y.; Yoshimoto, O.; Shinomiya, J.; Fukazawa, K. Substrate specificity of lysophospholipase D which produces bioactive lysophosphatidic acids in rat plasma (1999), Biochim. Biophys. Acta, 1437, 235-245.
[Furukawa 1995] Furukawa, M.; Muguruma, k.; Frenkel, R.A.; Johnston, J.M. Metabolic fate of platelet-activating factor in the rat enterocyte: the role of a specifiv lysophospholipase D (1995), Arch. Biochem. Biophys., 319, 274-280.
[Xie 2004] Xie, Y.; Meier, K.E. Lysophospholipase D and its role in LPA production (2004), Cell. Signal., 16, 975-981.
[Kishi 2006] Kishi, Y.; Okudaira, S.; Kishi, M.; Hama, K.; Shida, D.; Kitayama, J.; Yamori, T.; Aoki, J.; Fujimaki, T.; Arai, H. Autotaxin is overexpressed in glioblastoma multiforme and contributes to cell motility of glioblastoma by converting lysophosphatidylcoholine to lysophosphatidic acid (2006), J. Biol. Chem., 281, 17492-17500.
[Tanaka 2004] Tanaka, M.; Kishi, Y.; Takanezawa, Y.; Kakehi, Y.; Aoki, J.; Arai, H. Prostatic acid phosphatase degrades lysophosphatidic acid in seminal plasma (2004), FEBS Lett., 571, 197-204.
[Koike 2006] Koike, S.; Keino-Masu, K.; Ohto, T.; Masu, M. The N-terminal hydrophobic sequence of autotaxin (ENPP2) functions as a signal peptide (2006), Genes Cells, 11, 133-142.
[Kehlen 2004] Kehlen, A.; Englert, N.; Seifert, A.; Klonisch, T.; Dralle, H.; Langner, J.; Hoang-Vu, C. Expression, regulation and function of autotaxin in thyroid carcinomas (2004), Int. J. Cancer, 109, 833-838.
[Hama 2004] Hama, K.; Aoki, J.; Fukaya, M.; Kishi, Y.; Sakai, T.; Suzuki, R.; Ohta, H.; Yamori, T.; Watanabe, M.; Chun, J.; Arai, H. Lysophosphatidic acid and autotaxin stimulate cell motility of neoplastic and non-neoplastic cells through LPA1 (2004), J. Biol. Chem., 279, 17634-17639.
[van Meeteren 2005] van Meeteren, L.A.; Ruurs, P.; Christodoulou, E.; Goding, J.W.; Takakusa, H.; Kikuchi, K.; Perrakis, A.; Nagano, T.; Moolenaar, W.H. Inhibition of autotaxin by lysophosphatidic acid and sphingosine 1-phosphate (2005), J. Biol. Chem., 280, 21155-21161.
[Jansen 2005] Jansen, S.; Stefan, C.; Creemers, J.W.; Waelkens, E.; Van Eynde, A.; Stalmans, W.; Bollen, M. Proteolytic maturation and activation of autotaxin (NPP2), a secreted metastasis-enhancing lysophospholipase D (2005), J. Cell Sci., 118, 3081-3089.
[Morishige 2007] Morishige, J.; Touchika, K.; Tanaka, T.; Satouchi, K.; Fukuzawa, K.; Tokumura, A. Production of bioactive lysophosphatidic acid by lysophospholipase D in hen egg white (2007), Biochim. Biophys. Acta, 1771, 491-499.
[Pradere 2007] Pradere, J.P.; Tarnus, E.; Gres, S.; Valet, P.; Saulnier-Blache, J.S. Secretion and lysophospholipase D activity of autotaxin by adipocytes are controlled by N-glycosylation and signal peptidase (2007), Biochim. Biophys. Acta, 1771, 93-102.
[Savaskan 2007] Savaskan, N.E.; Rocha, L.; Kotter, M.R.; Baer, A.; Lubec, G.; van Meeteren, L.A.; Kishi, Y.; Aoki, J.; Moolenaar, W.H.; Nitsch, R.; Braeuer, A.U. Autotaxin (NPP-2) in the brain: cell type-specific expression and regulation during development and after neurotrauma (2007), Cell. Mol. Life Sci., 64, 230-243.
[Nakamura 2008] Nakamura, K.; Nangaku, M.; Ohkawa, R.; Okubo, S.; Yokota, H.; Ikeda, H.; Aoki, J.; Yatomi, Y. Analysis of serum and urinary lysophospholipase D/autotaxin in nephrotic syndrome (2008), Clin. Chem. Lab. Med., 46, 150-151.
[Ferry 2007] Ferry, G.; Giganti, A.; Coge, F.; Bertaux, F.; Thiam, K.; Boutin, J.A. Functional invalidation of the autotaxin gene by a single amino acid mutation in mouse is lethal (2007), FEBS Lett., 581, 3572-3578.
[Jansen 2007] Jansen, S.; Callewaert, N.; Dewerte, I.; Andries, M.; Ceulemans, H.; Bollen, M. An essential oligomannosidic glycan chain in the catalytic domain of autotaxin, a secreted lysophospholipase-D (2007), J. Biol. Chem., 282, 11084-11091.
[Giganti 2008] Giganti, A.; Rodriguez, M.; Fould, B.; Moulharat, N.; Coge, F.; Chomarat, P.; Galizzi, J.P.; Valet, P.; Saulnier-Blache, J.S.; Boutin, J.A.; Ferry, G. Murine and human autotaxin alpha, beta, gamma isoforms: Gene organization, tissue distribution and biochemical characterization (2008), J. Biol. Chem., 283, 7776-7789.
[Morris 2007] Morris, A.J.; Smyth, S.S. Measurement of autotaxin/lysophospholipase D activity (2007), Methods Enzymol., 434, 89-104.
[van Meeteren 2006] van Meeteren, L.A.; Ruurs, P.; Stortelers, C.; Bouwman, P.; van Rooijen, M.A.; Pradere, J.P.; Pettit, T.R.; Wakelam, M.J.; Saulnier-Blache, J.S.; Mummery, C.L.; Moolenaar, W.H.; Jonkers, J. Autotaxin, a secreted lysophospholipase D, is essential for blood vessel formation during development (2006), Mol. Cell. Biol., 26, 5015-5022.
[Haga 2008] Haga, A.; Hashimoto, K.; Tanaka, N.; Nakamura, K.T.; Deyashiki, Y. Scalable purification and characterization of the extracellular domain of human autotaxin from prokaryotic cells (2008), Protein Expr. Purif., 59, 9-17.
[Nakasaki 2008] Nakasaki, T.; Tanaka, T.; Okudaira, S.; Hirosawa, M.; Umemoto, E.; Otani, K.; Jin, S.; Bai, Z.; Hayasaka, H.; Fukui, Y.; Aozasa, K.; Fujita, N.; Tsuruo, T.; Ozono, K.; Aoki, J.; Miyasaka, M. Involvement of the lysophosphatidic acid-generating enzyme autotaxin in lymphocyte-endothelial cell interactions (2008), Am. J. Pathol., 173, 1566-1576.
[Yuelling 2008] Yuelling, L.M.; Fuss, B. Autotaxin (ATX): a multi-functional and multi-modular protein possessing enzymatic lysoPLD activity and matricellular properties (2008), Biochim. Biophys. Acta, 1781, 525-530.
[van Meeteren 2008] van Meeteren, L.A.; Brinkmann, V.; Saulnier-Blache, J.S.; Lynch, K.R.; Moolenaar, W.H. Anticancer activity of FTY720: phosphorylated FTY720 inhibits autotaxin, a metastasis-enhancing and angiogenic lysophospholipase D (2008), Cancer Lett., 266, 203-208.
[Federico 2008] Federico, L.; Pamuklar, Z.; Smyth, S.S.; Morris, A.J. Therapeutic potential of autotaxin/lysophospholipase d inhibitors (2008), Curr. Drug Targets, 9, 698-708.
[Pamuklar 2009] Pamuklar, Z.; Federico, L.; Liu, S.; Umezu-Goto, M.; Dong, A.; Panchatcharam, M.; Fulerson, Z.; Berdyshev, E.; Natarajan, V.; Fang, X.; van Meeteren, L.A.; Moolenaar, W.H.; Mills, G.B.; Morris, A.J.; Smyth, S.S. Autotaxin/lysopholipase D and lysophosphatidic acid regulate murine hemostasis and thrombosis (2009), J. Biol. Chem., 284, 7385-7394.
[Tokumura 2009] Tokumura, A.; Kume, T.; Taira, S.; Yasuda, K.; Kanzaki, H. Altered activity of lysophospholipase D, which produces bioactive lysophosphatidic acid and choline, in serum from women with pathological pregnancy (2009), Mol. Hum. Reprod., 15, 301-310.
[Kanda 2008] Kanda, H.; Newton, R.; Klein, R.; Morita, Y.; Gunn, M.D.; Rosen, S.D. Autotaxin, an ectoenzyme that produces lysophosphatidic acid, promotes the entry of lymphocytes into secondary lymphoid organs (2008), Nat. Immunol., 9, 415-423.
[Seifert 2008] Seifert, A.; Klonisch, T.; Wulfaenger, J.; Haag, F.; Dralle, H.; Langner, J.; Hoang-Vu, C.; Kehlen, A. The cellular localization of autotaxin impacts on its biological functions in human thyroid carcinoma cells (2008), Oncol. Rep., 19, 1485-1491.
[Wakelam 2008] Wakelam, M.; Powner, D.; Pettitt, T. Determination of phospholipase D, lysophospholipase D and DG kinase signaling pathways in disease states by mass spectrometry (2008), Adv. Enzyme Regul., 48, 254-260.
[Iwasawa 2009] Iwasawa, Y.; Fujii, T.; Nagamatsu, T.; Kawana, K.; Okudaira, S.; Miura, S.; Matsumoto, J.; Tomio, A.; Hyodo, H.; Yamashita, T.; Oda, K.; Kozuma, S.; Aoki, J.; Yatomi, Y.; Taketani, Y. Expression of autotaxin, an ectoenzyme that produces lysophosphatidic acid, in human placenta (2009), Am. J. Reprod. Immunol., 62, 90-95.
[Li 2009] Li, S.; Zhang, J. Lipopolysaccharide induces autotaxin expression in human monocytic THP-1 cells (2009), Biochem. Biophys. Res. Commun., 378, 264-268.
[Jansen 2009a] Jansen, S.; Andries, M.; Vekemans, K.; Vanbilloen, H.; Verbruggen, A.; Bollen, M. Rapid clearance of the circulating metastatic factor autotaxin by the scavenger receptors of liver sinusoidal endothelial cells (2009), Cancer Lett., 284, 216-221.
[Liu 2009] Liu, S.; Murph, M.; Panupinthu, N.; Mills, G.B. ATX-LPA receptor axis in inflammation and cancer (2009), Cell Cycle, 8, 3695-3701.
[Endo 2009] Endo, T.; Kano, K.; Motoki, R.; Hama, K.; Okudaira, S.; Ishida, M.; Ogiso, H.; Tanaka, M.; Matsuki, N.; Taguchi, R.; Kanai, M.; Shibasaki, M.; Arai, H.; Aoki, J. Lysophosphatidylmethanol is a pan lysophosphatidic acid receptor agonist and is produced by autotaxin in blood (2009), J. Biochem., 146, 283-293.
[Jansen 2009b] Jansen, S.; Andries, M.; Derua, R.; Waelkens, E.; Bollen, M. Domain interplay mediated by an essential disulfide linkage is critical for the activity and secretion of the metastasis-promoting enzyme autotaxin (2009), J. Biol. Chem., 284, 14296-14302.
[Koike 2009] Koike, S.; Keino-Masu, K.; Ohto, T.; Sugiyama, F.; Takahashi, S.; Masu, M. Autotaxin/lysophospholipase D-mediated lysophosphatidic acid signaling is required to form distinctive large lysosomes in the visceral endoderm cells of the mouse yolk sac (2009), J. Biol. Chem., 284, 33561-33570.
[Hoeglund 2010b] Hoeglund, A.B.; Bostic, H.E.; Howard, A.L.; Wanjala, I.W.; Best, M.D.; Baker, D.L.; Parrill, A.L. Optimization of a pipemidic acid autotaxin inhibitor (2010), J. Med. Chem., 53, 1056-1066.
[Ma 2010] Ma, L.; Uchida, H.; Nagai, J.; Inoue, M.; Aoki, J.; Ueda, H. Evidence for de novo synthesis of lysophosphatidic acid in the spinal cord through phospholipase A2 and autotaxin in nerve injury-induced neuropathic pain (2010), J. Pharmacol. Exp. Ther., 333, 540-546.
[Koh 2009] Koh, E.; Bandle, R.W.; Roberts, D.D.; Stracke, M.L.; Clair, T. Novel point mutations attenuate autotaxin activity (2009), Lipids Health Dis., 8, 4-4.
[Im 2010] Im, E.; Motiejunaite, R.; Aranda, J.; Park, E.Y.; Federico, L.; Kim, T.I.; Clair, T.; Stracke, M.L.; Smyth, S.; Kazlauskas, A. PLCgamma activation drives increased production of autotaxin in endothelial cells and LPA-dependent regression (2010), Mol. Cell. Biol., 30, 2401-2410.
[David 2010] David, M.; Wannecq, E.; Descotes, F.; Jansen, S.; Deux, B.; Ribeiro, J.; Serre, C.M.; Gres, S.; Bendriss-Vermare, N.; Bollen, M.; Saez, S.; Aoki, J.; Saulnier-Blache, J.S.; Clezardin, P.; Peyruchaud, O. Cancer cell expression of autotaxin controls bone metastasis formation in mouse through lysophosphatidic acid-dependent activation of osteoclasts (2010), PLoS ONE, 5, e9741.
[Hausmann 2010] Hausmann, J.; Christodoulou, E.; Kasiem, M.; De Marco, V.; van Meeteren, L.A.; Moolenaar, W.H.; Axford, D.; Owen, R.L.; Evans, G.; Perrakis, A. Mammalian cell expression, purification, crystallization and microcrystal data collection of autotaxin/ENPP2, a secreted mammalian glycoprotein (2010), Acta Crystallogr. Sect. F, 66, 1130-1135.
[Inoue 2011] Inoue, K.; Tanaka, N.; Haga, A.; Yamasaki, K.; Umeda, T.; Kusakabe, Y.; Sakamoto, Y.; Nonaka, T.; Deyashiki, Y.; Nakamura, K.T. Crystallization and preliminary X-ray crystallographic analysis of human autotaxin (2011), Acta Crystallogr. Sect. F, 67, 450-453.
[Zhao 2011] Zhao, J.; He, D.; Berdyshev, E.; Zhong, M.; Salgia, R.; Morris, A.J.; Smyth, S.S.; Natarajan, V.; Zhao, Y. Autotaxin induces lung epithelial cell migration through lysoPLD activity-dependent and -independent pathways (2011), Biochem. J., 439, 45-55.
[Saunders 2011] Saunders, L.P.; Cao, W.; Chang, W.C.; Albright, R.A.; Braddock, D.T.; De La Cruz, E.M. Kinetic analysis of autotaxin reveals substrate-specific catalytic pathways and a mechanism for lysophosphatidic acid distribution (2011), J. Biol. Chem., 286, 30130-30141.
[Hausmann 2011] Hausmann, J.; Kamtekar, S.; Christodoulou, E.; Day, J.E.; Wu, T.; Fulkerson, Z.; Albers, H.M.; van Meeteren, L.A.; Houben, A.J.; van Zeijl, L.; Jansen, S.; Andries, M.; Hall, T.; Pegg, L.E.; Benson, T.E.; Kasiem, M.; Harlos, K.; Kooi, C.W.; Smyth, S.S.; Ovaa, H.; Bollen, M.; Morris, A.J.; Moolenaar, W.H.; Perrakis, A. Structural basis of substrate discrimination and integrin binding by autotaxin (2011), Nat. Struct. Mol. Biol., 18, 198-204.
[Nishimasu 2011] Nishimasu, H.; Okudaira, S.; Hama, K.; Mihara, E.; Dohmae, N.; Inoue, A.; Ishitani, R.; Takagi, J.; Aoki, J.; Nureki, O. Crystal structure of autotaxin and insight into GPCR activation by lipid mediators (2011), Nat. Struct. Mol. Biol., 18, 205-212.
[Kawaguchi 2013] Kawaguchi, M.; Okabe, T.; Okudaira, S.; Nishimasu, H.; Ishitani, R.; Kojima, H.; Nureki, O.; Aoki, J.; Nagano, T. Screening and X-ray crystal structure-based optimization of autotaxin (ENPP2) inhibitors, using a newly developed fluorescence probe (2013), ACS Chem. Biol., 8, 1713-1721.
[Rancoule 2014] Rancoule, C.; Dusaulcy, R.; Treguer, K.; Gres, S.; Attane, C.; Saulnier-Blache, J.S. Involvement of autotaxin/lysophosphatidic acid signaling in obesity and impaired glucose homeostasis (2014), Biochimie, 96, 140-143.
[Perrakis 2014] Perrakis, A.; Moolenaar, W.H. Autotaxin: structure-function and signaling (2014), J. Lipid Res., 55, 1010-1018.
[Hozumi 2013] Hozumi, H.; Hokari, R.; Kurihara, C.; Narimatsu, K.; Sato, H.; Sato, S.; Ueda, T.; Higashiyama, M.; Okada, Y.; Watanabe, C.; Komoto, S.; Tomita, K.; Kawaguchi, A.; Nagao, S.; Miura, S. Involvement of autotaxin/lysophospholipase D expression in intestinal vessels in aggravation of intestinal damage through lymphocyte migration (2013), Lab. Invest., 93, 508-519.
[Morishige 2013] Morishige, J.; Uto, Y.; Hori, H.; Satouchi, K.; Yoshiomoto, T.; Tokumura, A. Lysophosphatidic acid produced by hen egg white lysophospholipase D induces vascular development on extraembryonic membranes (2013), Lipids, 48, 251-262.
[Tokumura 2012] Tokumura, A.; Taira, S.; Kikuchi, M.; Tsutsumi, T.; Shimizu, Y.; Watsky, M.A. Lysophospholipids and lysophospholipase D in rabbit aqueous humor following corneal injury (2012), Prostaglandins Other Lipid Mediat., 97, 83-89.
[Borchani 2013] Borchani, L.; Sassi, A.; Ben Gharsa, H.; Safra, I.; Shahbazzadeh, D.; Ben Lasfar, Z.; El Ayeb, M. The pathological effects of heminecrolysin, a dermonecrotic toxin from Hemiscorpius lepturus scorpion venom are mediated through its lysophospholipase D activity (2013), Toxicon, 68, 30-39.
[Tsuboi 2015] Tsuboi, K.; Okamoto, Y.; Rahman, I.A.; Uyama, T.; Inoue, T.; Tokumura, A.; Ueda, N. Glycerophosphodiesterase GDE4 as a novel lysophospholipase D a possible involvement in bioactive N-acylethanolamine biosynthesis (2015), Biochim. Biophys. Acta, 1851, 537-548 .
[Rahman 2016] Rahman, I.A.; Tsuboi, K.; Hussain, Z.; Yamashita, R.; Okamoto, Y.; Uyama, T.; Yamazaki, N.; Tanaka, T.; Tokumura, A.; Ueda, N. Calcium-dependent generation of N-acylethanolamines and lysophosphatidic acids by glycerophosphodiesterase GDE7 (2016), Biochim. Biophys. Acta, 1861, 1881-1892 .
[Ohshima 2015] Ohshima, N.; Kudo, T.; Yamashita, Y.; Mariggio, S.; Araki, M.; Honda, A.; Nagano, T.; Isaji, C.; Kato, N.; Corda, D.; Izumi, T.; Yanaka, N. New members of the mammalian glycerophosphodiester phosphodiesterase family GDE4 and GDE7 produce lysophosphatidic acid by lysophospholipase D activity (2015), J. Biol. Chem., 290, 4260-4271 .
[Mazzocca 2018] Mazzocca, A.; Schoenauer, L.M.; De Nola, R.; Lippolis, A.; Marrano, T.; Loverro, M.; Sabba, C.; Di Naro, E. Autotaxin is a novel molecular identifier of type I endometrial cancer (2018), Med. Oncol., 35, 157 .